acyltransferase
KEGG ortholog K13664
Symbol: gumG
EC: 2.3.1.-

## Pathways
* Exopolysaccharide biosynthesis (map00543)
